RHEA:83063: (2E,13Z)-docosadienoyl-CoA + H2O = (3S)-hydroxy-(13Z)-docosenoyl-CoA

Left side:
- (2E,13Z)-docosadienoyl-CoA [(2E,13Z)-docosadienoyl-CoA(4−)]: CHEBI:76391; formula C43H70N7O17P3S, charge -4; SMILES CCCCCCCC/C=C\CCCCCCCCC/C=C/C(=O)SCCNC(=O)CCNC(=O)[C@H](O)C(C)(C)COP(=O)([O-])OP(=O)([O-])OC[C@H]1O[C@@H](n2cnc3c(N)ncnc32)[C@H](O)[C@@H]1OP(=O)([O-])[O-]
- H2O [water]: CHEBI:15377; formula H2O, charge 0; SMILES O
Right side:
- (3S)-hydroxy-(13Z)-docosenoyl-CoA [(3S,13Z)-3-hydroxydocosenoyl-CoA(4−)]: CHEBI:232718; formula C43H72N7O18P3S, charge -4; SMILES CCCCCCCC/C=C\CCCCCCCCC[C@H](O)CC(=O)SCCNC(=O)CCNC(=O)[C@H](O)C(C)(C)COP(=O)([O-])OP(=O)([O-])OC[C@H]1O[C@@H](n2cnc3c(N)ncnc32)[C@H](O)[C@@H]1OP(=O)([O-])[O-]
Reaction SMILES (left to right): CCCCCCCC/C=C\CCCCCCCCC/C=C/C(=O)SCCNC(=O)CCNC(=O)[C@H](O)C(C)(C)COP(=O)([O-])OP(=O)([O-])OC[C@H]1O[C@@H](N2C=NC3=C2N=CN=C3N)[C@H](O)[C@@H]1OP(=O)([O-])[O-].[H]O[H]>>CCCCCCCC/C=C\CCCCCCCCC[C@H](O)CC(=O)SCCNC(=O)CCNC(=O)[C@H](O)C(C)(C)COP(=O)([O-])OP(=O)([O-])OC[C@H]1O[C@@H](N2C=NC3=C2N=CN=C3N)[C@H](O)[C@@H]1OP(=O)([O-])[O-]
Status: preliminary, chemically balanced.
Gene Ontology function: GO:0018812 3-hydroxyacyl-CoA dehydratase activity
Comment: Inferred from experimental evidence in parent RHEA:78915.
Specific form of: a long-chain (3S)-3-hydroxy fatty acyl-CoA = a long-chain (2E)-enoyl-CoA + H2O (RHEA:78915)

Literature: PMID:26474213
